Text mining of the figure suggests these Homo sapiens genes: APP, IDE, LPL, APOE, BAD, CASP9, CASP3, FADD, BID, SNCA, TNF, GSK3B, CASP7

Caption: Differentially expressed proteins involved in the pathway of Alzheimer׳s disease. Red-boxed proteins were upregulated and green-boxed proteins were downregulated.
Paper: Comparative testis proteome dataset between cattleyak and yak. Fang Yang, et al. Data Brief. 2016 Sep;8:420-425. PMC4910294, F2
Pathway figure: Differentially expressed proteins involved in the pathway of Alzheimer׳s disease
